protein-precursor (cpd28535) in ModelSEED biochemistry

Synonyms: a protein precursor

MetaCyc protein-precursor

Consumed in:
- protein-precursor <=> mature-protein (rxn18107, EC 3.4.21.75)
- H2O + protein-precursor <=> mature-protein + Peptides-holder (rxn41153, EC 3.4.21.75)